Regulon: mngR regulon
Species: Escherichia coli str. K-12 substr. MG1655
Database: Abasy Atlas
Regulator gene: b0730, DNA-binding transcriptional repressor MngR

Repressed targets (3):
- hrsA (b0731), 2-O-alpha-mannosyl-D-glycerate specific PTS enzyme II: strong evidence
- mngB (b0732), α-mannosidase: strong evidence
- mngR (b0730), MngR: strong evidence
